Pathway figure: Pathways co-expressing with and linked to the carotenoid biosynthetic pathway
Paper: Comparative transcriptomics approach in elucidation of carotenoid biosynthesis regulation in grains of rice (Oryza sativa L.). Upasna Chettry, et al. Sci Rep. 2019;9:1631. PMC6367445, F6

Caption: Functional gene network developed from the transcriptome data of grains studied in present investigation. (a) Pathways co-expressing with the carotenoid biosynthetic pathway: pyruvate metabolism, lipid metabolism, secondary metabolism, cell differentiation, inositol phosphate metabolism, embryo development, phenyl propanoidpathway, MEP pathway and abiotic stress. (b) Pathways/processes directly linked with the carotenoid metabolic pathway: pyruvate metabolism, lipid metabolism, phenyl propanoid pathway, MEP pathway and abiotic stress.
